Organism: Mus musculus
Source: PhosphoSitePlus regulatory sites

Modified sites with a known effect (2):
- S208 phosphorylation: RSHARKIsTLPRTNM | domain 7tm_1 | function: receptor desensitization, altered | PMID 12456795
- S280 phosphorylation: PFIYAFRsPELRDAF | function: receptor desensitization, altered; activity, inhibited | PMID 12456795

Protein: Mc2r (melanocortin 2 receptor)
Protein type: GPCR, family 1; Membrane protein, integral; Membrane protein, multi-pass; Receptor, GPCR
UniProt: Q64326
